Category: Metalloenzyme inhibitor
Organism: Homo sapiens
Source: UniProt keyword, keyword

Members (11):
- CCAR2, FETUB, LXN, NGF, SPOCK3, TIMP1, TIMP2, TIMP3, TIMP4, WFIKKN1, WFIKKN2